Organism: Listeria monocytogenes serotype 4b (strain CLIP80459)

Sub-pathway: D-ribose 5-phosphate from D-ribulose 5-phosphate (non-oxidative stage)
Step 1 of 1: Ribose-5-phosphate isomerase A, gene rpiA (Lm4b_00995), UniProt C1L1P6, EC 5.3.1.6
  aldehydo-D-ribose 5-phosphate = D-ribulose 5-phosphate [RHEA:14657]
  Function: Catalyzes the reversible conversion of ribose-5-phosphate to ribulose 5-phosphate.
  Evidence for the pathway: by sequence model

Pathway: pentose phosphate pathway (carbohydrate degradation) in Listeria monocytogenes serotype 4b (strain CLIP80459).
